11-ketotestosterone
Cyprinus carpio, Comparative Toxicogenomics Database, MeSH C003600

11-ketotestosterone results in decreased expression of mRNA:
- ITLN2, SLN35-A (PMID 16835292)

11-ketotestosterone results in increased expression of mRNA:
- ELA2 (PMID 16835292)

Effects on cell and tissue processes:
- [Diethylhexyl Phthalate affects testosterone biosynthetic process] which results in increased abundance of 11-ketotestosterone, in Serum (PMID 39662688)
